A logical model


Species
- EloBC_complex: symbol csa1; levels 0-1
- Cul2 ubiquitin ligase:substrate_complex_compartment: symbol csa4; levels 0-1
- Cul2 ubiquitin ligase:Orf10:substrate_complex: symbol csa34; levels 0-1
- Zyg11B:EloBC_complex: symbol csa2; levels 0-1
- Cul2 ubiquitin ligase_complex: symbol csa5; levels 0-1
- NAE:Pevonedistat_complex: symbol csa12; levels 0-1
- NAE_complex: symbol csa9; levels 0-1
- Cul2 ubiquitin ligase:Orf10_complex: symbol csa35; levels 0-1
- Cul2 ubiquitin ligase:N8:Orf10:substrate-Ub_complex: symbol csa30; levels 0-1; fixed
- Cul2 ubiquitin ligase:N8_complex: symbol csa22; levels 0-1
- Cul2 ubiquitin ligase:N8:substrate-Ub_complex: symbol csa20; levels 0-1
- Cul2 ubiquitin ligase:substrate_complex_compartment: symbol csa15; levels 0-1
- Cul2 ubiquitin ligase:N8:E2:substrate-Ub_complex: symbol csa18; levels 0-1
- Cul2 ubiquitin ligase:N8:E2-Ub:substrate_complex: symbol csa17; levels 0-1
- Cul2 ubiquitin ligase:N8:E2:substrate_complex: symbol csa19; levels 0-1
- Cul2 ubiquitin ligase:N8:Orf10_complex: symbol csa29; levels 0-1
- 26S-proteasom_complex: symbol csa25; levels 0-1; fixed
- CSN5_complex: symbol csa23; levels 0-1; fixed
- Cul2 ubiquitin ligase:N8:Orf10:E2-Ub:substrate_complex: symbol csa32; levels 0-1
- Cul2 ubiquitin ligase:N8:Orf10:E2:substrate-Ub_complex: symbol csa31; levels 0-1
- Cul2 ubiquitin ligase:N8:Orf10:substrate_complex: symbol csa33; levels 0-1
- Rbx1:Cul2_complex: symbol csa3; levels 0-1
- Cul2 ubiquitin ligase:N8:Orf10:0E2:substrate_complex: symbol csa28; levels 0-1
- Ubc12:NEDD8_complex: symbol csa14; levels 0-1
- EloB_rna: symbol sa9; levels 0-1; fixed
- EloC_rna: symbol sa10; levels 0-1; fixed
- Zyg11B_rna: symbol sa11; levels 0-1; fixed
- Rbx1_rna: symbol sa12; levels 0-1; fixed
- Cul2_rna: symbol sa13; levels 0-1; fixed
- E1_rna: symbol sa14; levels 0-1; fixed
- E2_rna: symbol sa15; levels 0-1; fixed
- DUB_rna: symbol sa16; levels 0-1; fixed
- Zyg11B: symbol sa19; levels 0-1
- E1: symbol sa22; levels 0-1
- E2: symbol sa23; levels 0-1
- DUB: symbol sa24; levels 0-1
- E1_ubiquitinated: symbol sa41; levels 0-1
- E2_ubiquitinated: symbol sa42; levels 0-1
- Ub_simple_molecule: symbol sa43; levels 0-1; fixed
- ATP_simple_molecule: symbol sa44; levels 0-1; fixed
- AMP_simple_molecule: symbol sa45; levels 0-1; fixed
- PPi_simple_molecule: symbol sa46; levels 0-1; fixed
- Pevonedistat_drug: symbol sa54; levels 0-1
- Orf10: symbol sa55; levels 0-1
- substrate_compartment: symbol sa105; levels 0-1
- NEDD8: symbol sa118; levels 0-1
- substrate_ubiquitinated: symbol sa162; levels 0-1
- substrate_compartment: symbol sa171; levels 0-1
- NEDD8_rna: symbol sa173; levels 0-1; fixed
- NAE1_rna: symbol sa174; levels 0-1; fixed
- UBA3_rna: symbol sa175; levels 0-1; fixed
- Ubc12_rna: symbol sa255; levels 0-1; fixed
- Orf10_rna: symbol sa264; levels 0-1; fixed

Logical rules
- EloBC_complex: level 1 if csa2 = 1 or csa1 = 1 or sa9 = 1 or csa1 = 1 or sa10 = 1; otherwise 0
   inputs: Zyg11B:EloBC_complex (activates), EloBC_complex (activates), EloB_rna (activates), EloC_rna (activates)
- Cul2 ubiquitin ligase:substrate_complex_compartment (csa4): level 1 if sa105 = 1 and csa5 = 1; otherwise 0
   inputs: substrate_compartment (sa105) (activates), Cul2 ubiquitin ligase_complex (activates)
- Cul2 ubiquitin ligase:Orf10:substrate_complex: level 1 if csa35 = 1 and sa105 = 1; otherwise 0
   inputs: Cul2 ubiquitin ligase:Orf10_complex (activates), substrate_compartment (sa105) (activates)
- Zyg11B:EloBC_complex: level 1 if csa1 = 1 and sa19 = 1 or csa5 = 1; otherwise 0
   inputs: EloBC_complex (activates), Zyg11B (activates), Cul2 ubiquitin ligase_complex (activates)
- Cul2 ubiquitin ligase_complex: level 1 if csa2 = 1 and csa3 = 1 or csa22 = 1 and csa23 = 1 and csa17 = 1 or csa35 = 1 or csa4 = 1; otherwise 0
   inputs: Zyg11B:EloBC_complex (activates), Rbx1:Cul2_complex (activates), Cul2 ubiquitin ligase:N8_complex (activates), Cul2 ubiquitin ligase:N8:E2-Ub:substrate_complex (activates), CSN5_complex (activates), Cul2 ubiquitin ligase:Orf10_complex (activates), Cul2 ubiquitin ligase:substrate_complex_compartment (csa4) (activates)
- NAE:Pevonedistat_complex: level 1 if csa9 = 1 and sa54 = 1; otherwise 0
   inputs: NAE_complex (activates), Pevonedistat_drug (activates)
   Ref: https://doi.org/10.1182/blood-2018-02-829051
- NAE_complex: level 1 if csa12 = 1 or csa9 = 1 or sa174 = 1 or csa9 = 1 or sa175 = 1; otherwise 0
   inputs: NAE:Pevonedistat_complex (activates), NAE_complex (activates), NAE1_rna (activates), UBA3_rna (activates)
   Ref: https://doi.org/10.1182/blood-2018-02-829051
- Cul2 ubiquitin ligase:Orf10_complex: level 1 if csa5 = 1 and sa55 = 1 or csa29 = 1 and csa23 = 1 and csa32 = 1 or csa34 = 1; otherwise 0
   inputs: Cul2 ubiquitin ligase_complex (activates), Orf10 (activates), Cul2 ubiquitin ligase:N8:Orf10_complex (activates), Cul2 ubiquitin ligase:N8:Orf10:E2-Ub:substrate_complex (activates), CSN5_complex (activates), Cul2 ubiquitin ligase:Orf10:substrate_complex (activates)
   Ref: https://dx.doi.org/10.1101/2020.03.22.002386 Remark: Orf10 might also already bind toZyg11B befpr assembly of the Cul2 ubiquitine ligase
- Cul2 ubiquitin ligase:N8_complex: level 1 if csa20 = 1; otherwise 0
   inputs: Cul2 ubiquitin ligase:N8:substrate-Ub_complex (activates)
- Cul2 ubiquitin ligase:N8:substrate-Ub_complex: level 1 if csa18 = 1; otherwise 0
   inputs: Cul2 ubiquitin ligase:N8:E2:substrate-Ub_complex (activates)
- Cul2 ubiquitin ligase:substrate_complex_compartment (csa15): level 1 if csa14 = 1 and csa4 = 1 or csa17 = 1 or csa19 = 1; otherwise 0
   inputs: Ubc12:NEDD8_complex (activates), Cul2 ubiquitin ligase:substrate_complex_compartment (csa4) (activates), Cul2 ubiquitin ligase:N8:E2-Ub:substrate_complex (activates), Cul2 ubiquitin ligase:N8:E2:substrate_complex (activates)
   Ref: (1) Neddylation: https://doi.org/10.1182/blood-2018-02-829051 (2) Ordering of events (here neddylation before E2 binding): https://doi.org/10.1593/neo.06520
- Cul2 ubiquitin ligase:N8:E2:substrate-Ub_complex: level 1 if csa17 = 1; otherwise 0
   inputs: Cul2 ubiquitin ligase:N8:E2-Ub:substrate_complex (activates)
- Cul2 ubiquitin ligase:N8:E2-Ub:substrate_complex: level 1 if csa15 = 1 and sa42 = 1; otherwise 0
   inputs: Cul2 ubiquitin ligase:substrate_complex_compartment (csa15) (activates), E2_ubiquitinated (activates)
- Cul2 ubiquitin ligase:N8:E2:substrate_complex: level 1 if csa15 = 1 and sa23 = 1; otherwise 0
   inputs: Cul2 ubiquitin ligase:substrate_complex_compartment (csa15) (activates), E2 (activates)
- Cul2 ubiquitin ligase:N8:Orf10_complex: level 1 if csa30 = 1; otherwise 0
   inputs: Cul2 ubiquitin ligase:N8:Orf10:substrate-Ub_complex (activates)
- Cul2 ubiquitin ligase:N8:Orf10:E2-Ub:substrate_complex: level 1 if csa33 = 1 and sa42 = 1; otherwise 0
   inputs: Cul2 ubiquitin ligase:N8:Orf10:substrate_complex (activates), E2_ubiquitinated (activates)
- Cul2 ubiquitin ligase:N8:Orf10:E2:substrate-Ub_complex: level 1 if csa32 = 1; otherwise 0
   inputs: Cul2 ubiquitin ligase:N8:Orf10:E2-Ub:substrate_complex (activates)
- Cul2 ubiquitin ligase:N8:Orf10:substrate_complex: level 1 if csa34 = 1 and csa14 = 1 or csa32 = 1 or csa28 = 1; otherwise 0
   inputs: Cul2 ubiquitin ligase:Orf10:substrate_complex (activates), Ubc12:NEDD8_complex (activates), Cul2 ubiquitin ligase:N8:Orf10:E2-Ub:substrate_complex (activates), Cul2 ubiquitin ligase:N8:Orf10:0E2:substrate_complex (activates)
- Rbx1:Cul2_complex: level 1 if csa5 = 1 or csa3 = 1 or sa12 = 1 or csa3 = 1 or sa13 = 1; otherwise 0
   inputs: Cul2 ubiquitin ligase_complex (activates), Rbx1:Cul2_complex (activates), Rbx1_rna (activates), Cul2_rna (activates)
- Cul2 ubiquitin ligase:N8:Orf10:0E2:substrate_complex: level 1 if csa33 = 1 and sa23 = 1; otherwise 0
   inputs: Cul2 ubiquitin ligase:N8:Orf10:substrate_complex (activates), E2 (activates)
- Ubc12:NEDD8_complex: level 1 if sa118 = 1 and csa9 = 1 or sa255 = 1; otherwise 0
   inputs: NEDD8 (activates), NAE_complex (activates), Ubc12_rna (activates)
   Ref: https://doi.org/10.1182/blood-2018-02-829051 Ref: https://doi.org/10.1182/blood-2018-02-829051
- Zyg11B: level 1 if csa2 = 1 or sa11 = 1; otherwise 0
   inputs: Zyg11B:EloBC_complex (activates), Zyg11B_rna (activates)
- E1: level 1 if sa14 = 1; otherwise 0
   inputs: E1_rna (activates)
- E2: level 1 if csa28 = 1 or csa19 = 1 or csa18 = 1 or sa15 = 1; otherwise 0
   inputs: Cul2 ubiquitin ligase:N8:Orf10:0E2:substrate_complex (activates), Cul2 ubiquitin ligase:N8:E2:substrate_complex (activates), Cul2 ubiquitin ligase:N8:E2:substrate-Ub_complex (activates), E2_rna (activates)
- DUB: level 1 if sa16 = 1; otherwise 0
   inputs: DUB_rna (activates)
- E1_ubiquitinated: level 1 if sa22 = 1; otherwise 0
   inputs: E1 (activates)
- E2_ubiquitinated: level 1 if csa32 = 1 or csa17 = 1 or sa23 = 1; otherwise 0
   inputs: Cul2 ubiquitin ligase:N8:Orf10:E2-Ub:substrate_complex (activates), Cul2 ubiquitin ligase:N8:E2-Ub:substrate_complex (activates), E2 (activates)
- Pevonedistat_drug: level 1 if csa12 = 1; otherwise 0
   inputs: NAE:Pevonedistat_complex (activates)
   Ref: https://doi.org/10.1182/blood-2018-02-829051
- Orf10: level 1 if csa35 = 1 or sa264 = 1; otherwise 0
   inputs: Cul2 ubiquitin ligase:Orf10_complex (activates), Orf10_rna (activates)
- substrate_compartment (sa105): level 1 if csa34 = 1 or csa4 = 1; otherwise 0
   inputs: Cul2 ubiquitin ligase:Orf10:substrate_complex (activates), Cul2 ubiquitin ligase:substrate_complex_compartment (csa4) (activates)
- NEDD8: level 1 if sa173 = 1; otherwise 0
   inputs: NEDD8_rna (activates)
- substrate_ubiquitinated: level 1 if csa30 = 1 or csa20 = 1; otherwise 0
   inputs: Cul2 ubiquitin ligase:N8:Orf10:substrate-Ub_complex (activates), Cul2 ubiquitin ligase:N8:substrate-Ub_complex (activates)
- substrate_compartment (sa171): level 1 if sa162 = 1 and sa24 = 1; otherwise 0
   inputs: substrate_ubiquitinated (activates), DUB (activates)

This is Ubiquitination_qual (SBML model, repository COVID-19-Causal-Reasoning/CovidPathways).